# formamide hydro-lyase (cyanide-forming)
KEGG reaction R01408

## Equation
Formamide <=> Hydrogen cyanide + H2O

## Compounds
H2O (C00001, H2O)
Formamide (C00488, CH3NO)
Hydrogen cyanide (C01326, CHN)

## Substrate-product pairs
Formamide / Hydrogen cyanide (RC03108)

## Pathways
Cyanoamino acid metabolism (map00460)
Metabolic pathways (map01100)

## Enzymes
cyanide hydratase (EC 4.2.1.66)

## Orthologs
cyanide hydratase (K10675)

## Cross-references
RHEA: 21723
